Salmonella AvrA to beta-catenin signaling pathway
KEGG network element N01124, Homo sapiens
Type: Pathogen

## Definition
AvrA -> CTNNB1 -> TCF/LEF => MYC

## Steps
1) AvrA (yopJ) activates CTNNB1.
2) CTNNB1 activates TCF/LEF (TCF7, TCF7L1, TCF7L2, LEF1).
3) TCF/LEF induces expression of MYC.

## Perturbants
- K08598 (AvrA)  yopJ; YopJ protease family

## Genes
- CTNNB1; catenin beta 1 (GeneID 1499)
- TCF7; transcription factor 7 (GeneID 6932)
- TCF7L1; transcription factor 7 like 1 (GeneID 83439)
- TCF7L2; transcription factor 7 like 2 (GeneID 6934)
- LEF1; lymphoid enhancer binding factor 1 (GeneID 51176)
- MYC; MYC proto-oncogene, bHLH transcription factor (GeneID 4609)

## Network maps
- WNT signaling (nt06505)
- Salmonella (nt06181)

## Pathways
- Salmonella infection (hsa05132)

## Diseases
- Salmonellosis (H00113)

## References
- Ye Z et al. Salmonella effector AvrA regulation of colonic epithelial cell inflammation by deubiquitination. Am J Pathol 171:882-92 (2007) doi:10.2353/ajpath.2007.070220
